Pathway figure: Paradoxical roles of autophagy induced by the tumor microenvironment during different stages of tumor development
Paper: The role of autophagy induced by tumor microenvironment in different cells and stages of cancer. Xue Yang, et al. Cell Biosci. 2015;5:14. PMC4384293, F2
Text mining of the figure suggests these Homo sapiens genes: TSC2, ATF4, EIF2A, BNIP3, BNIP3L, FOXO3

Caption: Paradoxical roles of autophagy induced by the tumor microenvironment during different stages of tumor development. (a) Autophagy is induced by multiple stressors in the tumor microenvironment, including hypoxia, nutrient deprivation, inflammation, and ECM detachment. Hypoxia activates autophagy through AMPK, PERK and HIF-1a/FOXO3 signaling pathways. The AMPK pathway is also activated by nutrient deprivation. Autophagy can be also induced by ECM detachment through the Akt-mTORC1 and IKK pathways. Inflammation is another inducer of autophagy that acts through the NF-κB signal pathway. (b) Before tumorigenesis, autophagy can suppress tumor initiation by protecting normal cells and inhibiting inflammation (including inhibiting inflammasome and necrosis). In contrast, autophagy promotes tumor growth in established tumors. Autophagy can promote inflammation by favouring inflammatory cells growth. Autophagy can also protect tumor cells and provide sufficient oxygen and nutrient.
